# Ikbkb
Organism: Mus musculus
Protein name: Inhibitor of nuclear factor kappa-B kinase subunit beta

Ligands in cell-cell communication lists:
1. Ctnnb1 (Catenin beta-1): listed by Ding 2016